# 1,4-Dihydroxy-2-naphthoate
KEGG compound C03657
Also called: 1,4-Dihydroxy-2-naphthoic acid

## Properties
- Formula: C11H8O4
- Exact mass: 204.0423
- Mol weight: 204.18

## Reactions
- 2-Succinylbenzoyl-CoA <=> 1,4-Dihydroxy-2-naphthoate + CoA (R04150, EC 4.1.3.36)
- 1,4-Dihydroxy-2-naphthoyl-CoA + H2O <=> 1,4-Dihydroxy-2-naphthoate + CoA (R07262, EC 3.1.2.28)
- all-trans-Polyprenyl diphosphate + 1,4-Dihydroxy-2-naphthoate <=> Demethylmenaquinol + Diphosphate + CO2 (R10757, EC 2.5.1.74)
- 1,4-Dihydroxy-2-naphthoate <=> 2-Carboxy-1,4-naphthoquinone (R12254)

## Pathways
- Ubiquinone and other terpenoid-quinone biosynthesis (map00130)
- Metabolic pathways (map01100)
- Biosynthesis of secondary metabolites (map01110)
- Biosynthesis of cofactors (map01240)

## Modules
- Menaquinone biosynthesis, chorismate (+ polyprenyl-PP) => menaquinol (M00116)
- Phylloquinone biosynthesis, chorismate (+ phytyl-PP) => phylloquinol (M00932)

## Cross-references
- CAS: 31519-22-9
- PubChem: 6435
- ChEBI: 18094
- KNApSAcK: C00000736
- PDB-CCD: DNA[PDBj]
- J-GLOBAL: J27.838F
